A KEGG ortholog group

[Diseases]
Hereditary spastic paraplegia (H00266)

[Functional classification]
KEGG Orthology (KO) > Brite Hierarchies > Protein families: genetic information processing > Chromosome and associated proteins
Enzymes > 2. Transferases > 2.7  Transferring phosphorus-containing groups > 2.7.7  Nucleotidyltransferases > 2.7.7.108  protein adenylyltransferase
Chromosome and associated proteins > Prokaryotic type > Chromosome partitioning proteins > Other chromosome partitioning proteins

Name of this ortholog: cell filamentation protein, protein adenylyltransferase
KEGG ortholog K04095
Symbol: fic, FICD, HYPE
EC: 2.7.7.108

[Genes in model organisms]
Homo sapiens (human): FICD
Mus musculus (house mouse): Ficd
Drosophila melanogaster (fruit fly): Fic
Caenorhabditis elegans (nematode): fic-1
Escherichia coli K-12 MG1655: fic
Rattus norvegicus (rat): Ficd
Danio rerio (zebrafish): ficd
Mycobacterium tuberculosis H37Rv: fic
Pseudomonas aeruginosa PAO1: PA1366
Synechocystis sp. PCC 6803: sll6098

[Cross-references]
COG: COG2184
GO: 0070733

[References]
Komano T et al. Functional analysis of the fic gene involved in regulation of cell division. Res Microbiol 142:269-77 (1991) PMID:1656497
Mattoo S et al. Comparative analysis of Histophilus somni immunoglobulin-binding protein A (IbpA) with other fic domain-containing enzymes reveals differences in substrate and nucleotide specificities. J Biol Chem 286:32834-42 (2011) doi:10.1074/jbc.M111.227603
Palanivelu DV et al. Fic domain-catalyzed adenylylation: insight provided by the structural analysis of the type IV secretion system effector BepA. Protein Sci 20:492-9 (2011) doi:10.1002/pro.581
